EC 3.6.1.9: nucleotide diphosphatase (BRENDA) (part 3 of 7)
Reaction: a nucleoside triphosphate + H2O = A nucleotide + diphosphate
Function in Homo sapiens: physiological function (nucleotide pyrophosphatase/phosphodiesterases hydrolyze extracellular nucleotides and dinucleotides and thus control purinergic signaling. EnhancedNPP activity is implicated in health disorders such as osteoarthritis and cancer) [Eliahu 2010]; evolution (ecto-nucleotide pyrophosphatase/phosphodiesterase1 (NPP1) is the most important member of the NPP family, which consists of seven closely related proteins (NPP1-NPP7)) [Lee 2016]; evolution (ecto-nucleotide pyrophosphatase/phosphodiesterase3 (NPP3) belongs to the NPP family, which consists of seven closely related proteins (NPP1-NPP7)) [Lee 2016]; malfunction (role for NPP1 in insulin receptor signaling: overexpression of NPP1 increases insulin resistance by desensitization of the insulin receptor. Knockdown of NPP1 with siRNA significantly increases insulin-stimulated phosphorylation of tyrosine kinase in a human hepatoma cell line (HUH7)) [Lee 2016]; physiological function (enzyme NPP1 catalyzes the hydrolysis of a wide range of phosphodiester bonds, e.g. in nucleoside triphosphates, dinucleotides and nucleotide sugars. NPP1 plays a crucial role in various physiological functions including bone mineralization, soft-tissue calcification, and insulin receptor signaling) [Lee 2016]; physiological function (NPP1 is associated with the regulation of extracellular diphosphate levels) [Channar 2018]; evolution (nucleotide pyrophosphatase/phosphodiesterase (NPP) enzymes belong to the alkaline phosphatase superfamily, with active site characterized by residues of histidine centrally coordinated by divalent cations and serine, cysteine, or threonine residues) [El-Gamal 2019]; the active site of NPP1 includes several amino acids such as Ser343, Thr256, Lys295, Phe346, Phe257, Asn277, Tyr340, Lys295, Glu373, Asp376, Tyr451, and His380, they are involved in significant interactions [El-Gamal 2019]; evolution (ecto-nucleotide pyrophosphatase/phosphodiesterase 1 (NPP1) is a metalloenzyme that belongs to the NPP family, which comprises seven subtypes (NPP1-7)) [Lee 2017]; malfunction (the blockade of NPP1 can increase the concentration of ATP and 2',3''-cGAMP, but at the same time it can decrease the concentration of adenosine by reducing the concentration of its precursor AMP. This all can lead to an enhancement of the immune response in the body. Lentiviral shRNA-knockdown of NPP1 expression in a human glioblastoma cell line (NCH421k cells) reduces cell proliferation, increased accumulation of cells in the G1/G0 cell cycle phase and induced cell death. The mechanism for this effect may be based on the increased activation of cell apoptosis inducing P2X7 receptor activation owing to the accumulation of undegraded ATP (the main substrate of NPP1) by the knockdown of NPP1 function. Furthermore, the reduced production of extracellular adenosine by a blockade of NPP1 function may also reduce the adenosine induced angiogenesis as well as cell proliferation and differentiation by stimulating P1 receptors. Thus, NPP1 inhibitors may have antineoplastic effects on neuronal tumor cells. Increased expression of NPP1 in the chondrocytes, which is age-related, leads to the overproduction of diphosphate) [Lee 2017]
Function in Homo sapiens: physiological function (the enzyme is involved in various biological processes including bone mineralization, soft tissue calcification, insulin receptor signalling, cancer cell proliferation and immune modulation) [Lee 2017]; homology modelling of human NPP-1 and NPP-3, the structure of mouse Enpp1 (PDB ID 4B56) is used as a template, overview [Ausekle 2016]
Expression in Homo sapiens: down-regulated (enzyme activity in bile is significantly decreased in malignancy, particularly in cholangiocarcinoma) [Duan 2014]; up-regulated (upregulated expression of NPP1 has been observed in astrocytic brain cancers) [Lee 2016]
Localisation in Homo sapiens: membrane (characteristics of a transmembrane protein) [Funakoshi 1992]; membrane (of COS cells, NPP1) [Vollmayer 2003]; soluble (NPP2) [Vollmayer 2003]; plasma membrane (apical and basolateral plasma membrane) [Yano 2003]; membrane (the mammalian members of the NPP1-3 family are type II (intracellular N-terminus) transmembrane glycoproteins) [Yegutkin 2008]; membrane [Iqbal 2008, El-Gamal 2019, Ausekle 2016]; cell surface [Eliahu 2010]; plasma membrane [Poulsen 2012]; extracellular (enzyme NPP1 is secreted) [Lee 2016]; membrane (associated) [Lee 2016]; NPP1 is a membrane-associated or secreted enzyme [Lee 2016]; extracellular [Channar 2018]; membrane (NPP1 is a homodimeric type II transmembrane glycoprotein with an N-terminal transmembrane domain) [Lee 2017]
Source tissue in Homo sapiens: placenta [Yano 1985, Funakoshi 1992, Yano 1987]; skin fibroblast (cDNA clones from patients with Lowe's syndrome, homologue to plasma cell membrane glycoprotein PC-1) [Funakoshi 1992]; blood serum [Yegutkin 2003]; blood serum (strong expression of E-NPP3 in blood serum of colon carcinoma patients) [Yano 2003]; colonic cancer cell (strong expression) [Yano 2003]; bone (NPP1 is highly expressed in bone, in bone tissue, NPP1 activity is mainly associated with osteoblast- and chondrocyte-derived membrane structures termed matrix vesicles, where it has been identified as the key diphosphate-generating enzyme ensuring normal bone matrix mineralization and soft tissue calcification) [Yegutkin 2008]; cartilage (NPP1 is highly expressed in cartilage) [Yegutkin 2008]; heart (intermediate NPP1 enzyme expression) [Yegutkin 2008]; kidney (intermediate NPP1 enzyme expression) [Yegutkin 2008]; liver (intermediate NPP1 enzyme expression) [Yegutkin 2008]; placenta (intermediate NPP1 enzyme expression) [Yegutkin 2008]; testis (intermediate NPP1 enzyme expression) [Yegutkin 2008]; bone cancer cell [Eliahu 2010]; colonic cancer cell [Eliahu 2010, El-Gamal 2019]; HeLa cell [Poulsen 2012, Channar 2018]; bile [Duan 2014]; astrocyte [Lee 2016]; brain [Lee 2016, Lee 2017]; glioblastoma cell [Lee 2016]; hepatoma cell [Lee 2016]; Huh-7 cell [Lee 2016]; upregulated expression of NPP1 has been observed in astrocytic brain cancers [Lee 2016]; K-562 cell [Channar 2018]; MCF-7 cell [Channar 2018, El-Gamal 2019]; A-549 cell [El-Gamal 2019]; F180 cell [El-Gamal 2019]; fibroblast [El-Gamal 2019]; HT-29 cell [El-Gamal 2019]; adrenal gland [Lin 2001]; heart [Lin 2001]; liver [Lin 2001]; thyroid gland [Lin 2001]; astrocytoma cell [Lee 2017]; chondrocyte (increased expression of NPP1 in chondrocytes) [Lee 2017]
Post-translational modification in Homo sapiens: glycoprotein (N-linked oligosaccharides, human 120 kDa-precursor form possesses high-mannose oligosaccharides, which disappear in the mature 130 kDa form) [Belli 1994]; phosphoprotein (autophosphorylation) [Belli 1994]; glycoprotein [Yano 1985, Yegutkin 2008, Iqbal 2008, Lee 2016]; glycoprotein (25% carbohydrate content, only N-glycosidic type oligosaccharides) [Yano 1987]; glycoprotein (NPP1 is a homodimeric type II transmembrane glycoprotein) [Lee 2017]
Variants in Homo sapiens: K121Q (the mutant is not associated with type 2 diabetes in African Americans) [Keene 2008]
Subunits in Homo sapiens: dimer (2 * 130000, reducing SDS-PAGE, disulfide-bound) [Belli 1994]; tetramer (4 * 130000, SDS-PAGE) [Yano 1985]; x * 100000, SDS-PAGE [Poulsen 2012]; x * 60000, SDS-PAGE [Duan 2014]; x * 25000, SDS-PAGE [Lin 2001]; homodimer (NPP1 is a homodimeric type II transmembrane glycoprotein characterized by an N-terminal transmembrane domain, two somatomedin-B-like domains, a catalytic domain and a C-terminal nuclease-like domain) [Lee 2017]
Molecular weight in Homo sapiens: 130000 Da (2 * 130000, reducing SDS-PAGE, disulfide-bound) [Belli 1994]; 260000 Da (non-reducing SDS-PAGE) [Belli 1994]; 130000 Da (4 * 130000, SDS-PAGE) [Yano 1985]; 520000 Da (gel filtration) [Yano 1985]; 100000 Da (x * 100000, SDS-PAGE) [Poulsen 2012]; 60000 Da (x * 60000, SDS-PAGE) [Duan 2014]; 25000 Da (SDS-PAGE) [Lin 2001]
pH optimum in Homo sapiens: 10.6 [Yano 1985]; 8.5-9 (NPP1) [Vollmayer 2003]; 10 (NPP2) [Vollmayer 2003]; 7.3 (assay at) [Eliahu 2010]; 9 (assay at, substrate ATP) [Lee 2016]; 9.5 (assay at) [Semreen 2019, Kuhrt 2017, Channar 2018, El-Gamal 2019, Ausekle 2016]; 10 (in glycine buffer) [Lin 2001]
pH range in Homo sapiens: 7.4-8.5 (pH 7.4: about 10% of maximal activity, pH 8.5-9.0: maximal activity, NPP1) [Vollmayer 2003]; 7.4-10 (pH 7.4: about 15% of maximal activity, pH 10: maximal activity, NPP2) [Vollmayer 2003]
Temperature optimum in Homo sapiens: 37 °C (assay at) [Eliahu 2010, Lee 2016, Semreen 2019, Kuhrt 2017, Channar 2018, El-Gamal 2019, Lin 2001, Ausekle 2016]
Cloning in Homo sapiens: expression in Cos-7 and mouse Ltk- cells [Belli 1994]; construction of cDNA clones [Funakoshi 1992]; expression in COS cells, NPP1 [Vollmayer 2003]; expression in COS cells, NPP2 [Vollmayer 2003]; expressed in COS-7 cells [Iqbal 2008]; expression in COS-7 cells [Eliahu 2010]; gene ENPP1, recombinant expression in COS-7 cells [Kuhrt 2017, Channar 2018]; gene ENPP3, recombinant expression in COS-7 cells [Kuhrt 2017]; gene ENPP1, recombinnat expression in COS-7 cells, preparation of memebranes [Ausekle 2016]; gene ENPP3, recombinant expression in COS-7 cells, preparation of memebranes [Ausekle 2016]
Purification in Homo sapiens: to homogeneity, affinity chromatography [Yano 1985]; to homogeneity, immunoaffinity chromatography [Funakoshi 1992, Yano 1987]
Application in Homo sapiens: medicine (E-NPP3 might be a tumor marker of colon carcinoma) [Yano 2003]; medicine (variants in the distal region of the ENPP1 gene may contribute to diabetes or diabetic nephropathy susceptibility in African Americans) [Keene 2008]; drug development (NPP1 has been proposed as a drug target for the treatment of glioblastoma) [Lee 2016]
Names used in Homo sapiens: nucleotide pyrophosphatase/phosphodiesterase-I [Belli 1994]; NPPase [Yano 1985]; NPP1 [Vollmayer 2003, Eliahu 2010, Lee 2016, Semreen 2019, Kuhrt 2017, Channar 2018, El-Gamal 2019, Lee 2017]; NPP2 [Vollmayer 2003, Eliahu 2010]; NPP [Yegutkin 2003, Eliahu 2010, Semreen 2019]; nucleotide pyrophosphatase [Yegutkin 2003, Kuhrt 2017]; E-NPP3 [Yano 2003, El-Gamal 2019]; ecto-nucleotide pyrophosphatase/phosphodiesterase I-3 [Yano 2003]; E-NPP [Yegutkin 2008, Iqbal 2008]; ecto-nucleotide pyrophosphatase/phosphodiesterase [Yegutkin 2008, Iqbal 2008]; NPP1 (isoform, previous name plasma cell differentiation antigen-1, PC-1) [Yegutkin 2008]; NPP3 (isoform, also named gp130RB13-6,B10,phosphodiesterase 1beta) [Yegutkin 2008]; ectonucleotide pyrophosphatase/phosphodiesterase 1 [Keene 2008, Poulsen 2012]; ENPP1 [Keene 2008, Poulsen 2012, Lee 2016, Semreen 2019]; NPP1 (also named PC-1) [Iqbal 2008]; NPP3 (also named gp130RB13-6, B10, PDIbeta) [Iqbal 2008]; nucleotide pyrophosphatase/phosphodiesterase [Iqbal 2008, Eliahu 2010, Semreen 2019, El-Gamal 2019]; NPP3 [Eliahu 2010, Lee 2016, Semreen 2019, Kuhrt 2017, Channar 2018, El-Gamal 2019]; alkaline sphingomyelinase nucleotide pyrophosphatase phosphodiesterase 7 [Duan 2014]; NPP7 [Duan 2014]; ecto-nucleotide pyrophosphatase/phosphodiesterase1 [Lee 2016]; ecto-nucleotide pyrophosphatase/phosphodiesterase3 [Lee 2016]; ENPP3 [Lee 2016, Semreen 2019]; nucleotide pyrophosphastases/phosphodiesterases1 [Lee 2016]; nucleotide pyrophosphastases/phosphodiesterases3 [Lee 2016]; CD203c [Semreen 2019]; h-NPP1 [Semreen 2019, Kuhrt 2017, Channar 2018]; h-NPP3 [Semreen 2019, Kuhrt 2017, Channar 2018]; E-NPP1 [El-Gamal 2019]; inosine triphosphate pyrophosphatase [Lin 2001]; ITPase [Lin 2001]; see also EC 3.1.4.1 [Lee 2017]; nucleotide pyrophosphatase/phosphodiesterase 1 [Lee 2017]; h-NPP-1 [Ausekle 2016]; h-NPP-3 [Ausekle 2016]; nucleotide pyrophosphatase-1 [Ausekle 2016]; nucleotide pyrophosphatase-3 [Ausekle 2016]

Protein in Oryza sativa: OsNPP2 (I4DHV7), Os08g0531000 (Q6ZI95) (gene npp6; OsNPP2 (I4DHV7): NPP2; gene npp2; Os08g0531000 (Q6ZI95): NPP1; gene npp1) [Kaneko 2014]
Substrates and products in Oryza sativa: adenosine 5'-phosphosulfate + H2O -> ? (31% of the activity with ADP) [Kaneko 2014]; adenosine 5'-phosphosulfate + H2O -> ? (44% of the activity with ADP-glucose) [Kaneko 2014]; adenosine 5'-phosphosulfate + H2O -> ? (81% of the activity with UDP) [Kaneko 2014]; ADP + H2O -> ? (best substrate) [Kaneko 2014]; ADP + H2O -> ? (40% of the activity with ADP-glucose) [Kaneko 2014]; ADP + H2O -> ? (87% of the activity with UDP) [Kaneko 2014]; ADP-glucose + H2O -> AMP + alpha-D-glucose 1-phosphate (best substrate) [Kaneko 2014]; ADP-glucose + H2O -> AMP + alpha-D-glucose 1-phosphate (65% of the activity with ADP) [Kaneko 2014]; ADP-ribose + H2O -> AMP + alpha-D-ribose 1-phosphate (99% of the activity with ADP-glucose) [Kaneko 2014]; ATP + H2O -> ? [Kaneko 2014]; ATP + H2O -> ? (81% of the activity with ADP-glucose) [Kaneko 2014]; bis(4-nitrophenyl)phosphate + H2O -> ? [Kaneko 2014]; bis(4-nitrophenyl)phosphate + H2O -> ? (32% of the activity with UDP) [Kaneko 2014]; bis(4-nitrophenyl)phosphate + H2O -> ? (35% of the activity with UDP) [Kaneko 2014]; CDP + H2O -> ? (56% of the activity with UDP) [Kaneko 2014]; CDP-glucose + H2O -> CMP + alpha-D-glucose 1-phosphate (77% of the activity with ADP-glucose) [Kaneko 2014]; diphosphate + H2O -> ? [Kaneko 2014]; diphosphate + H2O -> ? (59% of the activity with ADP) [Kaneko 2014]; GDP + H2O -> ? (38% of the activity with UDP) [Kaneko 2014]; GDP-mannose + H2O -> GMP + alpha-D-mannose 1-phosphate (76% of the activity with ADP-glucose) [Kaneko 2014]; IDP + H2O -> ? (48% of the activity with UDP) [Kaneko 2014]; isozyme NPP1 exhibits hydrolytic activities toward ATP, UDP-glucose and the starch precursor molecule, ADP-glucose, no activity with hexose phosphates and mononucleotides [Kaneko 2014]; isozyme NPP2 does not recognize nucleotide sugars as substrates, but hydrolyzed UDP, ADP and adenosine 5'-phosphosulfate, no activity with hexose phosphates and mononucleotides [Kaneko 2014]; isozyme NPP6 exhibits hydrolytic activities toward ATP, UDP-glucose and the starch precursor molecule, ADP-glucose, no activity with hexose phosphates and mononucleotides [Kaneko 2014]; TDP + H2O -> ? (27% of the activity with ADP) [Kaneko 2014]; TDP + H2O -> ? (40% of the activity with UDP) [Kaneko 2014]; TDP-glucose + H2O -> tMP + alpha-D-glucose 1-phosphate (15% of the activity with ADP) [Kaneko 2014]; TDP-glucose + H2O -> tMP + alpha-D-glucose 1-phosphate (82% of the activity with ADP-glucose) [Kaneko 2014]
Substrates and products in Oryza sativa: UDP + H2O -> ? (best substrate) [Kaneko 2014]; UDP + H2O -> ? (68% of the activity with ADP) [Kaneko 2014]; UDP-glucose + H2O -> UMP + alpha-D-glucose 1-phosphate (25% of the activity with ADP) [Kaneko 2014]; UDP-glucose + H2O -> UMP + alpha-D-glucose 1-phosphate (77% of the activity with ADP-glucose) [Kaneko 2014]
Metals and ions in Oryza sativa: the enzyme shows no requirement for a metal ion [Kaneko 2014]
KM in Oryza sativa: 0.3 mM for ADP (pH 4.5, 37°C) [Kaneko 2014]; 0.5 mM for diphosphate (pH 4.5, 37°C) [Kaneko 2014]; 0.5 mM for UDP (pH 4.5, 37°C) [Kaneko 2014]; 0.5 mM for adenosine 5'-phosphosulfate (pH 4.5, 37°C) [Kaneko 2014]; 0.7 mM for ADP-glucose (pH 4.5, 37°C) [Kaneko 2014]; 0.8 mM for GDP-mannose (pH 6.0, 37°C) [Kaneko 2014]; 0.8 mM for ADP-glucose (pH 6.0, 37°C) [Kaneko 2014]; 0.8 mM for adenosine 5'-phosphosulfate (pH 4.5, 37°C) [Kaneko 2014]; 0.9 mM for CDP-glucose (pH 6.0, 37°C) [Kaneko 2014]; 0.9 mM for GDP (pH 4.5, 37°C) [Kaneko 2014]; 1.1 mM for ATP (pH 4.5, 37°C) [Kaneko 2014]; 1.1 mM for TDP (pH 4.5, 37°C) [Kaneko 2014]; 1.2 mM for UDP (pH 4.5, 37°C) [Kaneko 2014]; 1.4 mM for ADP-ribose (pH 6.0, 37°C) [Kaneko 2014]; 1.5 mM for UDP-glucose (pH 6.0, 37°C) [Kaneko 2014]; 1.6 mM for UDP-glucose (pH 4.5, 37°C) [Kaneko 2014]; 1.8 mM for TDP-glucose (pH 4.5, 37°C) [Kaneko 2014]; 1.9 mM for CDP (pH 4.5, 37°C) [Kaneko 2014]; 2.1 mM for ATP (pH 6.0, 37°C) [Kaneko 2014]; 2.1 mM for bis(4-nitrophenyl)phosphate (pH 6.0, 37°C) [Kaneko 2014]; 2.2 mM for diphosphate (pH 4.5, 37°C) [Kaneko 2014]; 2.2 mM for IDP (pH 4.5, 37°C) [Kaneko 2014]; 2.6 mM for TDP (pH 4.5, 37°C) [Kaneko 2014]; 2.6 mM for bis(4-nitrophenyl)phosphate (pH 4.5, 37°C) [Kaneko 2014]; 3 mM for adenosine 5'-phosphosulfate (pH 6.0, 37°C) [Kaneko 2014]; 3 mM for bis(4-nitrophenyl)phosphate (pH 4.5, 37°C) [Kaneko 2014]; 4.3 mM for ADP (pH 6.0, 37°C) [Kaneko 2014]
kcat in Oryza sativa: 2-8 s-1 for GDP (pH 4.5, 37°C) [Kaneko 2014]; 34 s-1 for adenosine 5'-phosphosulfate (pH 4.5, 37°C) [Kaneko 2014]; 40 s-1 for diphosphate (pH 4.5, 37°C) [Kaneko 2014]; 71 s-1 for bis(4-nitrophenyl)phosphate (pH 4.5, 37°C) [Kaneko 2014]; 76 s-1 for adenosine 5'-phosphosulfate (pH 4.5, 37°C) [Kaneko 2014]; 79 s-1 for diphosphate (pH 4.5, 37°C) [Kaneko 2014]; 80 s-1 for ATP (pH 4.5, 37°C) [Kaneko 2014]; 81 s-1 for TDP-glucose (pH 4.5, 37°C) [Kaneko 2014]; 83 s-1 for ADP (pH 4.5, 37°C) [Kaneko 2014]; 87 s-1 for TDP (pH 4.5, 37°C) [Kaneko 2014]; 88 s-1 for IDP (pH 4.5, 37°C) [Kaneko 2014]; 89 s-1 for CDP (pH 4.5, 37°C) [Kaneko 2014]; 101 s-1 for UDP (pH 4.5, 37°C) [Kaneko 2014]; 104 s-1 for UDP (pH 4.5, 37°C) [Kaneko 2014]; 115 s-1 for UDP-glucose (pH 4.5, 37°C) [Kaneko 2014]; 124 s-1 for TDP-glucose (pH 6.0, 37°C) [Kaneko 2014]; 125 s-1 for CDP-glucose (pH 6.0, 37°C) [Kaneko 2014]; 130 s-1 for ADP-glucose (pH 4.5, 37°C) [Kaneko 2014]; 151 s-1 for GDP-mannose (pH 6.0, 37°C) [Kaneko 2014]; 214 s-1 for ADP-glucose (pH 6.0, 37°C) [Kaneko 2014]; 223 s-1 for bis(4-nitrophenyl)phosphate (pH 6.0, 37°C) [Kaneko 2014]; 282 s-1 for UDP-glucose (pH 6.0, 37°C) [Kaneko 2014]; 308 s-1 for bis(4-nitrophenyl)phosphate (pH 4.5, 37°C) [Kaneko 2014]; 329 s-1 for adenosine 5'-phosphosulfate (pH 6.0, 37°C) [Kaneko 2014]; 370 s-1 for ADP-ribose (pH 6.0, 37°C) [Kaneko 2014]; 415 s-1 for ATP (pH 6.0, 37°C) [Kaneko 2014]; 449 s-1 for ADP (pH 6.0, 37°C) [Kaneko 2014]
kcat/KM in Oryza sativa: 18 mM-1 s-1 for diphosphate (pH 4.5, 37°C) [Kaneko 2014]; 27 mM-1 s-1 for bis(4-nitrophenyl)phosphate (pH 4.5, 37°C) [Kaneko 2014]; 32 mM-1 s-1 for GDP (pH 4.5, 37°C) [Kaneko 2014]; 34 mM-1 s-1 for TDP (pH 4.5, 37°C) [Kaneko 2014]; 40 mM-1 s-1 for IDP (pH 4.5, 37°C) [Kaneko 2014]; 45 mM-1 s-1 for TDP-glucose (pH 4.5, 37°C) [Kaneko 2014]; 47 mM-1 s-1 for CDP (pH 4.5, 37°C) [Kaneko 2014]; 68 mM-1 s-1 for adenosine 5'-phosphosulfate (pH 4.5, 37°C) [Kaneko 2014]; 72 mM-1 s-1 for UDP-glucose (pH 4.5, 37°C) [Kaneko 2014]; 73 mM-1 s-1 for ATP (pH 4.5, 37°C) [Kaneko 2014]; 81 mM-1 s-1 for TDP (pH 4.5, 37°C) [Kaneko 2014]; 84 mM-1 s-1 for UDP (pH 4.5, 37°C) [Kaneko 2014]; 93 mM-1 s-1 for adenosine 5'-phosphosulfate (pH 4.5, 37°C) [Kaneko 2014]; 103 mM-1 s-1 for bis(4-nitrophenyl)phosphate (pH 4.5, 37°C) [Kaneko 2014]; 104.5 mM-1 s-1 for ADP (pH 6.0, 37°C) [Kaneko 2014]; 109.7 mM-1 s-1 for adenosine 5'-phosphosulfate (pH 6.0, 37°C) [Kaneko 2014]; 139 mM-1 s-1 for CDP-glucose (pH 6.0, 37°C) [Kaneko 2014]; 171.5 mM-1 s-1 for bis(4-nitrophenyl)phosphate (pH 6.0, 37°C) [Kaneko 2014]; 175 mM-1 s-1 for diphosphate (pH 4.5, 37°C) [Kaneko 2014]; 186 mM-1 s-1 for ADP-glucose (pH 4.5, 37°C) [Kaneko 2014]; 188 mM-1 s-1 for UDP-glucose (pH 6.0, 37°C) [Kaneko 2014]; 189 mM-1 s-1 for GDP-mannose (pH 6.0, 37°C) [Kaneko 2014]; 198 mM-1 s-1 for ATP (pH 6.0, 37°C) [Kaneko 2014]; 203 mM-1 s-1 for UDP (pH 4.5, 37°C) [Kaneko 2014]; 206 mM-1 s-1 for TDP-glucose (pH 6.0, 37°C) [Kaneko 2014]; 264.3 mM-1 s-1 for ADP-ribose (pH 6.0, 37°C) [Kaneko 2014]; 267.5 mM-1 s-1 for ADP-glucose (pH 6.0, 37°C) [Kaneko 2014]; 297 mM-1 s-1 for ADP (pH 4.5, 37°C) [Kaneko 2014]
Function in Oryza sativa: malfunction (an npp1 knockout mutant shows shoots and roots larger than those of wild-type seedlings. The starch content in the npp1 mutant shoots is higher than that of wild-type shoots. Growth and starch accumulation are also enhanced under an atmospheric CO2 concentration (40 Pa) when plants were cultured under a 33°C/28°C regime, phenotype, overview. Downregulation of isozyme NPP1 expression is not accompanied by enhancement of AGPase, UGPase and sucrose synthase activities) [Kaneko 2014]; physiological function (the enzyme exerts a negative effect on starch accumulation and growth in rice seedlings under high temperature and CO2 concentration conditions. Isozyme NPP1 is a major determinant of ADP-glucose hydrolytic activity in rice shoots) [Kaneko 2014]
Source tissue in Oryza sativa: callus [Kaneko 2014]; leaf (mature) [Kaneko 2014]; isozyme NPP1 is widely expressed in shoots, young roots, scutella, mature leaves and roots, but not in calli [Kaneko 2014]; isozyme NPP6 is expressed in the whole plant and also in calli [Kaneko 2014]; root (young) [Kaneko 2014]; root (isozyme NPP2 is predominantly expressed in roots) [Kaneko 2014]; scutellum [Kaneko 2014]; seedling [Kaneko 2014]; shoot [Kaneko 2014]
Variants in Oryza sativa: generation of an npp1 knockout mutant, that shows shoots and roots larger than those of wild-type seedlings. The starch content in the npp1 mutant shoots is higher than that of wild-type shoots. Growth and starch accumulation are also enhanced under an atmospheric CO2 concentration (40 Pa) when plants were cultured under a 33°C/28°C regime [Kaneko 2014]
Subunits in Oryza sativa: oligomer (x * 70000, recombinant isozyme NPP1, SDS-PAGE) [Kaneko 2014]; oligomer (x * 71000, recombinant isozyme NPP2, SDS-PAGE) [Kaneko 2014]; oligomer (x * 74000, recombinant isozyme NPP6, SDS-PAGE) [Kaneko 2014]
Molecular weight in Oryza sativa: 70000 Da (x * 70000, recombinant isozyme NPP1, SDS-PAGE) [Kaneko 2014]; 71000 Da (x * 71000, recombinant isozyme NPP2, SDS-PAGE) [Kaneko 2014]; 74000 Da (x * 74000, recombinant isozyme NPP6, SDS-PAGE) [Kaneko 2014]; 224000 Da (recombinant isozyme NPP6, gel filtration) [Kaneko 2014]; 251000 Da (recombinant isozyme NPP1, gel filtration) [Kaneko 2014]; 374000 Da (recombinant isozyme NPP2, gel filtration) [Kaneko 2014]
pH optimum in Oryza sativa: 4-5 (isozyme NPP6) [Kaneko 2014]; 4.5 (isozyme NPP2) [Kaneko 2014]; 6 (isozyme NPP1) [Kaneko 2014]
Temperature optimum in Oryza sativa: 55 °C (isozyme NPP6) [Kaneko 2014]; 60 °C (isozyme NPP1) [Kaneko 2014]; 60 °C (isozyme NPP2) [Kaneko 2014]
Cloning in Oryza sativa: gene npp1, ectopic expression in transgenic rice suspension cells [Kaneko 2014]; gene npp2, screening of a rice shoot cDNA library and cDNAs sequencing encoding NPP isozyme genes, ectopic expression of npp2 in transgenic rice suspension cells [Kaneko 2014]; gene npp6, screening of a rice shoot cDNA library and cDNAs sequencing encoding NPP isozyme genes, ectopic expression of npp6 in transgenic rice suspension cells [Kaneko 2014]
Names used in Oryza sativa: NPP1 [Kaneko 2014]; NPP2 [Kaneko 2014]; NPP6 [Kaneko 2014]; nucleotide pyrophosphatase/phosphodiesterase [Kaneko 2014]; nucleotide pyrophosphatase/phosphodiesterase 1 [Kaneko 2014]

Protein in Rattus sp.: studied in [Lopez-Gomez 1998, Uriarte 1995, Byrd 1985, Grobben 2000, Grobben 1999, Bischof 1975, Decker 1972, Bachorik 1972]
Reaction and mechanism in Rattus sp.: a nucleoside triphosphate + H2O = a nucleotide + diphosphate (substrates include NAD+, NADP+, FAD, CoA and also ATP and ADP) [Grobben 1999]
Natural substrates and products in Rattus sp.: ATP + H2O -> AMP + diphosphate (product: little accumulation of ADP) [Uriarte 1995]; UDP-glucose + H2O -> UMP + D-glucose-1-phosphate [Uriarte 1995, Bischof 1975, Decker 1972, Bachorik 1972]; FAD + H2O -> FMN + AMP [Byrd 1985]; GDP-mannose + H2O -> GMP + D-mannose-1-phosphate [Byrd 1985]; ATP + H2O -> AMP + diphosphate (extracellular ATP mainly hydrolysed by ecto-nucleotide pyrophosphatase, enzyme modulates purinoceptor-mediated signal transduction) [Grobben 2000]; ATP + H2O -> AMP + diphosphate (accounts for 50-75% of extracellular hydrolysed ATP) [Grobben 1999]; GTP + H2O -> GMP + diphosphate (1.5fold more hydrolysis than for ATP) [Grobben 1999]; NAD+ + H2O -> NMN + AMP [Grobben 1999, Bischof 1975, Bachorik 1972]; UTP + H2O -> UMP + diphosphate (2fold more hydrolysis than for ATP) [Grobben 1999]; ATP + H2O -> AMP + diphosphate [Bischof 1975, Decker 1972, Bachorik 1972]; NADH + H2O -> NMNH + AMP [Bischof 1975, Bachorik 1972]; UTP + H2O -> UMP + diphosphate [Bischof 1975, Decker 1972]; ADP + H2O -> AMP + phosphate (low activity) [Decker 1972]; DNA + H2O -> adenosine 5'-monophosphate + ? (E. coli, low activity) [Decker 1972]; polyadenylate + H2O -> adenosine 5'-monophosphate + ? (low activity) [Decker 1972]; RNA + H2O -> adenosine 5'-monophosphate + ? (yeast, low activity) [Decker 1972]; UDP + H2O -> UMP + phosphate (product: low activity) [Decker 1972]; ADP-ribose + H2O -> AMP + phosphoribose [Bachorik 1972]; NADPH + H2O -> NMNH + adenosine 2',5'-phosphate [Bachorik 1972]; UDP-glucuronic acid + H2O -> UMP + glucuronic acid phosphate [Bachorik 1972]; UDP-N-acetyl-alpha-D-glucosamine + H2O -> UMP + N-acetyl-alpha-D-glucosaminyl-1-phosphate [Bachorik 1972]
Substrates and products in Rattus sp.: p-nitrophenyl-dTMP + H2O -> p-nitrophenol + dTMP [Lopez-Gomez 1998, Byrd 1985]; thymidine 5'-monophosphate p-nitrophenyl ester + H2O -> thymidine 5'-monophosphate + p-nitrophenol (significant phosphodiesterase activity) [Uriarte 1995, Decker 1972]; thymidine 5'-monophosphate p-nitrophenyl ester + H2O -> thymidine 5'-monophosphate + p-nitrophenol [Byrd 1985, Grobben 1999, Bischof 1975]; 3'-phosphoadenosine 5'-phosphosulfate + H2O -> 3'-phosphoadenosine + phosphosulfate [Grobben 1999]; 5'-adenylylimidodiphosphate + H2O -> ? [Grobben 1999]; adenosine 5'-O-(2-thiotriphosphate) + H2O -> AMP + ? [Grobben 1999]; beta,gamma-methyleneadenosine 5'-triphosphate + H2O -> adenosine 5'-monophosphate + phosphomethylposphoric acid [Grobben 1999]; UTP + H2O -> UMP + diphosphate (2fold higher hydrolysis rate than for ATP) [Grobben 1999]; bis(p-nitrophenyl)phosphate + H2O -> p-nitrophenol + p-nitrophenylphosphate [Bischof 1975]; bis(p-nitrophenyl)phosphate + H2O -> p-nitrophenol + p-nitrophenylphosphate (0.31% hydrolysis rate compared to NADH as substrate) [Bachorik 1972]; p-nitrophenylphosphate + H2O -> p-nitrophenol + phosphate (0.04% hydrolysis rate compared to NADH as substrate) [Bachorik 1972]
Metals and ions in Rattus sp.: Ca2+ (slight increase of activity) [Grobben 1999]; Mg2+ (slight increase of activity) [Grobben 1999]; Ca2+ (required for optimal activity) [Bischof 1975, Decker 1972]; Mg2+ (required for optimal activity) [Bischof 1975, Decker 1972]
Activators (+) in Rattus sp.: pyridoxal phosphate-6-azophenyl-2',4'disulfonic acid (slight stimulation below 0.02 mM) [Grobben 1999]
Inhibitors (-) in Rattus sp.: EDTA (enhanced inhibition at 0.005 mM in the presence of 5 mM glycine) [Lopez-Gomez 1998]; acidic fibroblast growth factor (potent inhibition at nearly stoichiometric concentrations, Ki: 1.3 nM) [Uriarte 1995]; dithiothreitol (50% inhibition at 2.3 mM) [Uriarte 1995]; EDTA (complete inhibition at 1 mM) [Uriarte 1995]; 2,3-dimercapto-1-propanol (complete inhibition at 5 mM) [Byrd 1985]; Adenyl-5'-yl imidodiphosphate (61-78% inhibition at 1 mM) [Byrd 1985]; alpha,beta-methylene adenosine 5'-triphosphate (61-78% inhibition at 0.3 mM) [Byrd 1985]; CDP-choline (62% inhibition at 0.2 mM) [Byrd 1985]; coenzyme A (90% inhibition at 0.2 mM) [Byrd 1985]; EDTA (inactivation after 30 min preincubation at 6 mM) [Byrd 1985]; FAD+ (79% inhibition at 0.2 mM) [Byrd 1985]; NAD+ (82% inhibition at 0.2 mM) [Byrd 1985]; p-nitrophenyl 3'-thymidylate (15% inhibition at 0.2 mM) [Byrd 1985]; p-nitrophenyl 5'-thymidylate (15% inhibition at 0.2 mM) [Byrd 1985]; thiamine diphosphate (17% inhibition at 0.2 mM) [Byrd 1985]; UDP-glucose (competitive inhibition of phosphodiesterase activity) [Byrd 1985]; 4,4'-diisothiocyanatostilbene-2,2' disulfonic acid (P2-purinoceptor antagonist, less potent inhibition, IC50: 0.022 mM) [Grobben 2000]; 5'-phosphoadenosine 3'-phosphate (P2-purinoceptor antagonist, less potent inhibitor, IC50: 0.036 mM) [Grobben 2000]; pyridoxal phosphate-6-azophenyl-2',4'disulfonic acid (P2-purinoceptor antagonist, potent inhibitor, IC50: 0.012 mM) [Grobben 2000]; Reactive blue 2 (P2-purinoceptor antagonist, potent inhibitor, IC50: 0.012 mM) [Grobben 2000]; suramin (P2-purinoceptor antagonist, less potent inhibitor, IC50: 0.072 mM) [Grobben 2000]; adenosine 3',5'-bisphosphate [Grobben 1999]; EDTA (abolishes acivity) [Grobben 1999]; nucleoside monophosphates [Grobben 1999]; pyridoxal phosphate-6-azophenyl-2',4'disulfonic acid (complete inhibition above 0.02 mM) [Grobben 1999]; AMP(CH)2PP (competitive inhibition, Ki: 25 mM) [Bischof 1975]; AMP-amidate (competitive inhibition, Ki: 30 mM) [Bischof 1975, Decker 1972]; AMP-PP(S) (competitive inhibition, Ki: 33 mM) [Bischof 1975]; EDTA (complete inactivation, partially restored by Mg2+, Ca2+) [Bischof 1975, Decker 1972]; UMP (competitive inhibition, Ki: 26 mM) [Bischof 1975, Decker 1972]; alpha,beta-methylene adenosine 5'-triphosphate (competitive inhibition, Ki: 25 mM) [Decker 1972]; UDP-glucose (competitive inhibition, Ki: 18 mM) [Decker 1972]; 5'-AMP (29% inhibition at 12 mM) [Bachorik 1972]; dAMP (16% inhibition at 17 mM) [Bachorik 1972]
Inhibitors (-) in Rattus sp.: diphosphate (26% inhibition at 10 mM) [Bachorik 1972]; EDTA (50% inhibition at 1 mM) [Bachorik 1972]; NaF (22% inhibition at 45 mM) [Bachorik 1972]; UMP (11% inhibition at 56 mM) [Bachorik 1972]
Ki in Rattus sp.: 0.0000013 mM for acidic fibroblast growth factor (potent inhibition at nearly stoichiometric concentrations) [Uriarte 1995]; 2.3 mM for dithiothreitol [Uriarte 1995]; 25 mM for alpha,beta-methylene adenosine 5'-triphosphate [Decker 1972]

References:
[Belli 1994] Belli, S.I.; Goding, J.W. Biochemical characterization of human PC-1, an enzyme possessing alkaline phosphodiesterase I and nucleotide pyrophosphatase activities (1994), Eur. J. Biochem., 226, 433-443.
[Lopez-Gomez 1998] Lopez-Gomez, J.; Costas, M.J.; Meireles Ribeiro, J.; Fernandez, A.; Romero, A.; Avalos, M.; Cameselle, J.C. Glycine-enhanced inhibition of rat liver nucleotide pyrophosphatase/phosphodiesterase-I by EDTA: a full account of the reported inhibition by commercial preparations of acidic fibroblast growth factor (FGF-1) (1998), FEBS Lett., 421, 77-79.
[Uriarte 1995] Uriarte, M.; Stalmans, W.; Hickman, S.; Bollen, M. Regulation of purified hepatic PC-1 (phosphodiesterase-I/nucleotide pyrophosphatase) by threonine auto(de)phosphorylation and by binding of acidic fibroblast growth factor (1995), Biochem. J., 306, 271-277.
[Yano 1985] Yano, T.; Funakoshi, I.; Yamashina, I. Purification and properties of nucleotide pyrophosphatase from human placenta (1985), J. Biochem., 98, 1097-1107.
[Byrd 1985] Byrd, J.C.; Fearney, F.J.; Kim, Y.S. Rat intestinal nucleotide-sugar pyrophosphatase. Localization, partial purification, and substrate specificity (1985), J. Biol. Chem., 260, 7474-7480.
[Funakoshi 1992] Funakoshi, I.; Kato, H.; Horie, K.; Yano, T.; Hori, Y.; Kobayashi, H.; Inoue, T.; Suzuki, H.; Fukui, S.; Tsukahara, M.; Kajii, T.; Yamashina, I. Molecular cloning of cDNAs for human fibroblast nucleotide pyrophosphatase (1992), Arch. Biochem. Biophys., 295, 180-187.
[Grobben 2000] Grobben, B.; Claes, P.; Roymans, D.; Esmans, E.L.; Van Onckelen, H.; Slegers, H. Ecto-nucleotide pyrophosphatase modulates the purinoceptor-mediated signal transduction and is inhibited by purinoceptor antagonists (2000), Br. J. Pharmacol., 130, 139-145.
[Grobben 1999] Grobben, B.; Anciaux, K.; Roymans, D.; Stefan, C.; Bollen, M.; Esmans, E.L.; Slegers, H. An ecto-nucleotide pyrophosphatase is one of the main enzymes involved in the extracellular metabolism of ATP in rat C6 glioma (1999), J. Neurochem., 72, 826-834.
[Yano 1987] Yano, T.; Horie, K.; Kanamoto, R.; Kitagawa, H; Funakoshi, I.; Yamashina, I. Immunoaffinity purification and characterization of nucleotide pyrophosphatase from human placenta (1987), Biochem. Biophys. Res. Commun., 147, 1061-1069.
[Bischof 1975] Bischof, E.; Tran-Thi, T.A.; Decker, K.F.A. Nucleotide pyrophosphatase of rat liver. A comparative study on the enzymes solubilized and purified from plasma membrane and endoplasmic reticulum (1975), Eur. J. Biochem., 51, 353-361.
[Decker 1972] Decker, K.; Bischoff, E. Purification and properties of nucleotide pyrophosphatase from rat liver plasma membranes (1972), FEBS Lett., 21, 95-98.
[Bachorik 1972] Bachorik, P.S.; Dietrich, L.S. The purification and properties of detergent-solubilized rat liver nucleotide pyrophosphatase (1972), J. Biol. Chem., 247, 5071-5078.
[Vollmayer 2003] Vollmayer, P.; Clair, T.; Goding, J.W.; Sano, K.; Servos, J.; Zimmermann, H. Hydrolysis of diadenosine polyphosphates by nucleotide pyrophosphatases/phosphodiesterases (2003), Eur. J. Biochem., 270, 2971-2978.
[Yegutkin 2003] Yegutkin, G.G.; Samburski, S.S.; Jalkanen, S. Soluble purine-converting enzymes circulate in human blood and regulate extracellular ATP level via counteracting pyrophosphatase and phosphotransfer reactions (2003), FASEB J., 17, 1328-1330.
[Yano 2003] Yano, Y.; Hayashi, Y.; Sano, K.; Shinmaru, H.; Kuroda, Y.; Yokozaki, H.; Yoon, S.; Kasuga, M. Expression and localization of ecto-nucleotide pyrophosphatase/phosphodiesterase I-3 (E-NPP3/CD203c/PD-I beta/B10/gp130RB13-6) in human colon carcinoma (2003), Int. J. Mol. Med., 12, 763-766.
[Yegutkin 2008] Yegutkin, G.G. Nucleotide- and nucleoside-converting ectoenzymes: Important modulators of purinergic signalling cascade (2008), Biochim. Biophys. Acta, 1783, 673-694.
[Keene 2008] Keene, K.L.; Mychaleckyj, J.C.; Smith, S.G.; Leak, T.S.; Perlegas, P.S.; Langefeld, C.D.; Freedman, B.I.; Rich, S.S.; Bowden, D.W.; Sale, M.M. Association of the distal region of the ectonucleotide pyrophosphatase/phosphodiesterase 1 gene with type 2 diabetes in an African-American population enriched for nephropathy (2008), Diabetes, 57, 1057-1062.
[Iqbal 2008] Iqbal, J.; Levesque, S.A.; Sevigny, J.; Mueller, C.E. A highly sensitive CE-UV method with dynamic coating of silica-fused capillaries for monitoring of nucleotide pyrophosphatase/phosphodiesterase reactions (2008), Electrophoresis, 29, 3685-3693.
[Eliahu 2010] Eliahu, S.; Lecka, J.; Reiser, G.; Haas, M.; Bigonnesse, F.; Levesque, S.A.; Pelletier, J.; Sevigny, J.; Fischer, B. Diadenosine 5,5-(boranated)polyphosphonate analogues as selective nucleotide pyrophosphatase/phosphodiesterase inhibitors (2010), J. Med. Chem., 53, 8485-8497.
[Kaneko 2014] Kaneko, K.; Inomata, T.; Masui, T.; Koshu, T.; Umezawa, Y.; Itoh, K.; Pozueta-Romero, J.; Mitsui, T. Nucleotide pyrophosphatase/phosphodiesterase 1 exerts a negative effect on starch accumulation and growth in rice seedlings under high temperature and CO2 concentration conditions (2014), Plant Cell Physiol., 55, 320-332.
[Poulsen 2012] Poulsen, J.B.; Andersen, K.R.; Kjaer, K.H.; Vestergaard, A.L.; Justesen, J.; Martensen, P.M. Characterization of human phosphodiesterase 12 and identification of a novel 2-5 oligoadenylate nuclease - The ectonucleotide pyrophosphatase/phosphodiesterase 1 (2012), Biochimie, 94, 1098-1107.
[Duan 2014] Duan, R.D.; Hindorf, U.; Cheng, Y.; Bergenzaun, P.; Hall, M.; Hertervig, E.; Nilsson, A. Changes of activity and isoforms of alkaline sphingomyelinase (nucleotide pyrophosphatase phosphodiesterase 7) in bile from patients undergoing endoscopic retrograde cholangiopancreatography (2014), BMC Gastroenterol., 14, 138.
[Lee 2016] Lee, S.Y.; Perotti, A.; De Jonghe, S.; Herdewijn, P.; Hanck, T.; Mueller, C.E. Thiazolo[3,2-a]benzimidazol-3(2H)-one derivatives structure-activity relationships of selective nucleotide pyrophosphatase/phosphodiesterase1 (NPP1) inhibitors (2016), Bioorg. Med. Chem., 24, 3157-3165 .
[Semreen 2019] Semreen, M.H.; El-Gamal, M.I.; Ullah, S.; Jalil, S.; Zaib, S.; Anbar, H.S.; Lecka, J.; Sevigny, J.; Iqbal, J. Synthesis, biological evaluation, and molecular docking study of sulfonate derivatives as nucleotide pyrophosphatase/phosphodiesterase (NPP) inhibitors (2019), Bioorg. Med. Chem., 27, 2741-2752 .
[Kuhrt 2017] Kuhrt, D.; Ejaz, S.A.; Afzal, S.; Khan, S.U.; Lecka, J.; Sevigny, J.; Ehlers, P.; Spannenberg, A.; Iqbal, J.; Langer, P. Chemoselective synthesis and biological evaluation of arylated 2-(Trifluoromethyl) quinolines as nucleotide pyrophosphatase (NPPs) inhibitors (2017), Eur. J. Med. Chem., 138, 816-829 .
[Channar 2018] Channar, P.A.; Afzal, S.; Ejaz, S.A.; Saeed, A.; Larik, F.A.; Mahesar, P.A.; Lecka, J.; Sevigny, J.; Erben, M.F.; Iqbal, J. Exploration of carboxy pyrazole derivatives synthesis, alkaline phosphatase, nucleotide pyrophosphatase/phosphodiesterase and nucleoside triphosphate diphosphohydrolase inhibition studies with potential anticancer profile (2018), Eur. J. Med. Chem., 156, 461-478 .
[El-Gamal 2019] El-Gamal, M.I.; Ullah, S.; Zaraei, S.O.; Jalil, S.; Zaib, S.; Zaher, D.M.; Omar, H.A.; Anbar, H.S.; Pelletier, J.; Sevigny, J.; Iqbal, J. Synthesis, biological evaluation, and docking studies of new raloxifene sulfonate or sulfamate derivatives as inhibitors of nucleotide pyrophosphatase/phosphodiesterase (2019), Eur. J. Med. Chem., 181, 111560 .
[Lin 2001] Lin, S.; McLennan, A.G.; Ying, K.; Wang, Z.; Gu, S.; Jin, H.; Wu, C.; Liu, W.; Yuan, Y.; Tang, R.; Xie, Y.; Mao, Y. Cloning, expression, and characterization of a human inosine triphosphate pyrophosphatase encoded by the itpa gene (2001), J. Biol. Chem., 276, 18695-18701 .
[Lee 2017] Lee, S.Y.; Mueller, C.E. Nucleotide pyrophosphatase/phosphodiesterase 1 (NPP1) and its inhibitors (2017), MedChemComm, 8, 823-840 .
[Ausekle 2016] Ausekle, E.; Ejaz, S.A.; Khan, S.U.; Ehlers, P.; Villinger, A.; Lecka, J.; Sevigny, J.; Iqbal, J.; Langer, P. New one-pot synthesis of N-fused isoquinoline derivatives by palladium-catalyzed C-H arylation potent inhibitors of nucleotide pyrophosphatase-1 and -3 (2016), Org. Biomol. Chem., 14, 11402-11414 .